Organism: Homo sapiens

Regulation collected from pathway and interaction resources:
Signalling regulators without a cited paper, each activates [this gene product]: CNR1 [Wang]
Signalling regulators without a cited paper, each inhibits [this gene product]: STX1A [Wang]

Intercellular roles and location: cell surface, ion channel, plasma membrane, transmembrane, transporter

Target: CACNG1
Identifier: Q06432
Protein name: Voltage-dependent calcium channel gamma-1 subunit